Deleted entry
EC 4.1.1.13
Class: Lyases > Carbon-carbon lyases > Carboxy-lyases

Comment
* Deleted entry: carbamoylaspartate decarboxylase

History
* EC 4.1.1.13 created 1961, deleted 1972
